Reaction: pyruvate + Protein-3-phospho-L-histidines = Protein-Histidines + phosphoenolpyruvate
Mass and charge balanced.
Compounds:
- pyruvate (MNXM23; chebi:15361), C3H3O3, charge -1, SMILES CC(=O)C(=O)[O-]
- Protein-3-phospho-L-histidines (MNXM680840; seedM:cpd27926), C6H7N3O4P*2, charge -1, SMILES [*][NH2+]C(CC1=CN=CN1P(=O)([O-])[O-])C([*])=O
- Protein-Histidines (MNXM680853; seedM:cpd27934), C6H8N3O*2, charge 1, SMILES [*][NH2+][C@@H](CC1=CNC=N1)C([*])=O
- phosphoenolpyruvate (MNXM73; chebi:58702), C3H2O6P, charge -3, SMILES C=C(OP(=O)([O-])[O-])C(=O)[O-]

The same reaction in each source database:
- ModelSEED: Phosphoenolpyruvate + Protein-Histidines = Pyruvate + Protein-3-phospho-L-histidines

Names: phosphoenolpyruvate-protein phosphotransferase; 2.7.3.9-RXN.c; phosphoenolpyruvate sugar phosphotransferase enzyme I; phosphoenolpyruvate:protein-L-histidine N-pros-phosphotransferase; phosphoenolpyruvate:protein-L-histidine Npi-phosphotransferase; phosphopyruvate-protein factor phosphotransferase; phosphopyruvate-protein phosphotransferase; sugar-PEP phosphotransferase enzyme I; phosphoenolpyruvate--protein phosphotransferase
EC numbers: 2.7.3.9 (phosphoenolpyruvate--protein phosphotransferase)
Source identifiers: ModelSEED rxn17700
MetaNetX MNXR174201
